# SNRNP40
Organism: Homo sapiens

Complexes listed under this subunit:
- small nucleolar ribonucleoprotein complex: MPHOSPH10, NOP56, RRP9, SNRNP40, NAF1, NOP10, NHP2, NOP58 [Compleat; PMID 9450966, 9418896, 9774689, 16601202, 9843512, 17636026]